MNXR205981: reaction in the MetaNetX namespace

Reaction: hexadecanoate + 3 H(+) + sn-glycerol 3-phosphate = LPA(0:0/16:0) + H2O
Mass and charge balanced.
Compounds:
- hexadecanoate (MNXM108; chebi:7896), C16H31O2, charge -1, SMILES CCCCCCCCCCCCCCCC(=O)[O-]
- H(+) (MNXM1; mnx:PROTON), H, charge 1, SMILES [H+]
- sn-glycerol 3-phosphate (MNXM66; chebi:57597), C3H7O6P, charge -2, SMILES O=P([O-])([O-])OC[C@H](O)CO
- LPA(0:0/16:0) (MNXM1370216; chebi:172651), C19H39O7P, charge 0, SMILES CCCCCCCCCCCCCCCC(=O)O[C@H](CO)COP(=O)(O)O
- H2O (WATER; mnx:WATER), H2O, charge 0, SMILES [H]O[H]

The same reaction in each source database:
- VMH LPLIPAL2A160: Water + 2-hexadecanoyl-sn-glycerol 3-phosphate => 2 h + Hexadecanoate (n-C16:0) + Glycerol 3-phosphate
